5-octadecenoic acid
Mus musculus, Comparative Toxicogenomics Database, MeSH C114874

Effects on cell and tissue processes:
- [bisphenol S affects fatty acid metabolic process] which results in decreased abundance of 5-octadecenoic acid, in Placenta (PMID 32071231)
